MNXR123395: reaction in the MetaNetX namespace

Reaction: a 5-(methoxycarbonylmethoxy)-2'-O-methyluridine34 in tRNA + S-adenosyl-L-homocysteine + H(+) = a 5-(methoxycarbonylmethoxy)uridine34 in tRNA + S-adenosyl-L-methionine
Mass and charge balanced.
EC numbers: 2.1.1.M27

The same reaction in each source database:
- MetaCyc RXN0-7168: S-adenosyl-L-methionine + a 5-(methoxycarbonylmethoxy)uridine34 in tRNA => S-adenosyl-L-homocysteine + a 5-(methoxycarbonylmethoxy)-2'-O-methyluridine34 in tRNA + H+
- ModelSEED rxn47093: S-Adenosyl-L-methionine + 5-methoxycarbonylmethoxyU34-tRNA = S-Adenosyl-homocysteine + H+ + mcmo5U34m-tRNA
